MNXR169249: reaction in the MetaNetX namespace

Reaction: AH2 (MNXM1105763) + a 2,3-dehydroacyl-CoA (MNXM741122) = A (MNXM35) + a 2,3-saturated acyl-CoA (MNXM726999)
Not balanced or not checked.
Compounds:
- AH2 (MNXM1105763; chebi:17499), H4*, charge 0, SMILES [H][*]([H])([H])[H]
- a 2,3-dehydroacyl-CoA (MNXM741122; chebi:60015), C24H33N7O17P3S*, charge -4, SMILES [*]C=CC(=O)SCCNC(=O)CCNC(=O)[C@H](O)C(C)(C)COP(=O)([O-])OP(=O)([O-])OC[C@H]1O[C@@H](N2C=NC3=C2N=CN=C3N)[C@H](O)[C@@H]1OP(=O)([O-])[O-]
- A (MNXM35; chebi:13193), H4*, charge 0, SMILES [H][*]([H])([H])[H]
- a 2,3-saturated acyl-CoA (MNXM726999; chebi:65111), C24H35N7O17P3S*, charge -4, SMILES [*]CCC(=O)SCCNC(=O)CCNC(=O)[C@H](O)C(C)(C)COP(=O)([O-])OP(=O)([O-])OC[C@H]1O[C@@H](N2C=NC3=C2N=CN=C3N)[C@H](O)[C@@H]1OP(=O)([O-])[O-]

The same reaction in each source database:
- Rhea 48608: a 2,3-saturated acyl-CoA + A = a 2,3-dehydroacyl-CoA + AH2
